Organism: Bacillus thuringiensis subsp. konkukian (strain 97-27)

Sub-pathway: XMP from xanthine
Step 1 of 1: Xanthine phosphoribosyltransferase, gene xpt (BT9727_1447), UniProt Q6HKZ0, EC 2.4.2.22
  XMP + diphosphate = xanthine + 5-phospho-alpha-D-ribose 1-diphosphate [RHEA:10800]
  Location: Cytoplasm
  Evidence for the pathway: by sequence model

Pathway: XMP biosynthesis via salvage pathway (purine metabolism) in Bacillus thuringiensis subsp. konkukian (strain 97-27).
